Reaction catalysed:
- 2-acetolactate = 3-hydroxy-3-methyl-2-oxobutanoate
Rhea reactions: 2-acetolactate = 3-hydroxy-3-methyl-2-oxobutanoate (RHEA:16361); (S)-2-ethyl-2-hydroxy-3-oxobutanoate = (R)-3-hydroxy-3-methyl-2-oxopentanoate (RHEA:25404)

This is EC 5.4.99.3, 2-acetolactate mutase.
Other names: acetohydroxy acid isomerase
Class: Isomerases (EC 5.-.-.-) > Intramolecular transferases (EC 5.4.-.-) > Transferring other groups (EC 5.4.99.-)
Comments:
- Also converts 2-aceto-2-hydroxybutanoate to 3-hydroxy-3-methyl-2-oxopentanoate.
